Organism: Homo sapiens

Receptors in cell-cell communication lists:
1. RXFP1 (Relaxin receptor 1): listed by CellCall (via LIANA), CellChatDB (via LIANA), CellChatDB v2, CellPhoneDB (via LIANA), CellPhoneDB v5, CellTalkDB, Cellinker (via LIANA), ConnectomeDB2025, Guide to Pharmacology (via LIANA), LIANA consensus, LRdb, NeuronChatDB, NicheNet v1, NicheNet v2, OmniPath ligrecextra, Pavlicev 2017, Qiao 2014, Ramilowski 2015, connectomeDB2020, iTALK; RLN signalling; secreted signaling; KEGG: hsa04080; Signaling by Relaxin; ligand-receptor; Neuropeptide; secreted ligand; literature supported; stimulation; PMID 11809971, 16411781, 25761609
2. RXFP2 (Relaxin receptor 2): listed by CellChatDB (via LIANA), CellChatDB v2, CellPhoneDB (via LIANA), CellPhoneDB v5, CellTalkDB, Cellinker (via LIANA), Guide to Pharmacology (via LIANA), LIANA consensus, LRdb, NeuronChatDB, NicheNet v1, NicheNet v2, OmniPath ligrecextra, Pavlicev 2017, Ramilowski 2015, connectomeDB2020, iTALK; RLN signalling; secreted signaling; KEGG: hsa04080; Signaling by Relaxin; ligand-receptor; Neuropeptide; secreted ligand; literature supported; stimulation; PMID 11809971, 16411781
3. RXFP3 (Relaxin-3 receptor 1): listed by CellChatDB (via LIANA), CellChatDB v2, CellPhoneDB v5, LIANA consensus, NeuronChatDB, OmniPath ligrecextra; RLN signalling; secreted signaling; KEGG: hsa04080; Signaling by Relaxin; ligand-receptor; Neuropeptide
4. RXFP4 (Relaxin-3 receptor 2): listed by CellChatDB (via LIANA), CellChatDB v2, LIANA consensus, OmniPath ligrecextra; RLN signalling; secreted signaling; KEGG: hsa04080
5. ADCYAP1R1 (Pituitary adenylate cyclase-activating polypeptide type I receptor): listed by NicheNet v1; predicted
6. ADORA2A (Adenosine receptor A2a): listed by NicheNet v1; predicted
7. ADORA2B (Adenosine receptor A2b): listed by NicheNet v1; predicted
8. ADRB1 (Beta-1 adrenergic receptor): listed by NicheNet v1; predicted
9. ADRB2 (Beta-2 adrenergic receptor): listed by NicheNet v1; predicted
10. ADRB3 (Beta-3 adrenergic receptor): listed by NicheNet v1; predicted
11. AR (Androgen receptor): listed by NicheNet v1; predicted
12. AVPR2 (Vasopressin V2 receptor): listed by NicheNet v1; predicted
13. CALCR (Calcitonin receptor): listed by NicheNet v1; predicted
14. CALCRL (Calcitonin gene-related peptide type 1 receptor): listed by NicheNet v1; predicted
15. CRHR1 (Corticotropin-releasing hormone receptor 1): listed by NicheNet v1; predicted
16. CRHR2 (Corticotropin-releasing hormone receptor 2): listed by NicheNet v1; predicted
17. DRD1 (Dopamine receptor D1): listed by NicheNet v1; predicted
18. DRD5 (Dopamine receptor D5): listed by NicheNet v1; predicted
19. FSHR (Follicle-stimulating hormone receptor): listed by NicheNet v1; predicted
20. GCGR (Glucagon receptor): listed by NicheNet v1; predicted
21. GHRHR (Growth hormone-releasing hormone receptor): listed by NicheNet v1; predicted
22. GIPR (Gastric inhibitory polypeptide receptor): listed by NicheNet v1; predicted
23. GLP1R (Glucagon-like peptide 1 receptor): listed by NicheNet v1; predicted
24. GLP2R (Glucagon-like peptide 2 receptor): listed by NicheNet v1; predicted
25. GPBAR1 (G protein-coupled bile acid receptor 1): listed by NicheNet v1; predicted
26. GPR15 (G protein-coupled receptor 15): listed by NicheNet v1; predicted
27. GPR150 (Probable G protein-coupled receptor 150): listed by NicheNet v1; predicted
28. GPR176 (G protein-coupled receptor 176): listed by NicheNet v1; predicted
29. GPR20 (G protein-coupled receptor 20): listed by NicheNet v1; predicted
30. GPR25 (C-X-C chemokine receptor GPR25): listed by NicheNet v1; predicted
31. GPR27 (Probable G protein-coupled receptor 27): listed by NicheNet v1; predicted
32. GPR45 (Probable G protein-coupled receptor 45): listed by NicheNet v1; predicted
33. GPR83 (G protein-coupled receptor 83): listed by NicheNet v1; predicted
34. GPR84 (G protein-coupled receptor 84): listed by NicheNet v1; predicted
35. HRH2 (Histamine H2 receptor): listed by NicheNet v1; predicted
36. HTR4 (5-hydroxytryptamine receptor 4): listed by NicheNet v1; predicted
37. HTR6 (5-hydroxytryptamine receptor 6): listed by NicheNet v1; predicted
38. HTR7 (5-hydroxytryptamine receptor 7): listed by NicheNet v1; predicted
39. LHCGR (Lutropin-choriogonadotropic hormone receptor): listed by NicheNet v1; predicted
40. MC1R (Melanocyte-stimulating hormone receptor): listed by NicheNet v1; predicted
41. MC2R (Adrenocorticotropic hormone receptor): listed by NicheNet v1; predicted
42. MC3R (Melanocortin receptor 3): listed by NicheNet v1; predicted
43. MC4R (Melanocortin receptor 4): listed by NicheNet v1; predicted
44. MC5R (Melanocortin receptor 5): listed by NicheNet v1; predicted
45. NPSR1 (Neuropeptide S receptor): listed by NicheNet v1; predicted
46. PTGDR (Prostaglandin D2 receptor): listed by NicheNet v1; predicted
47. PTGER2 (Prostaglandin E2 receptor EP2 subtype): listed by NicheNet v1; predicted
48. PTGER4 (Prostaglandin E2 receptor EP4 subtype): listed by NicheNet v1; predicted
49. PTGIR (Prostacyclin receptor): listed by NicheNet v1; predicted
50. PTH1R (Parathyroid hormone/parathyroid hormone-related peptide receptor): listed by NicheNet v1; predicted
51. PTH2R (Parathyroid hormone 2 receptor): listed by NicheNet v1; predicted
52. RAMP1 (Receptor activity-modifying protein 1): listed by NicheNet v1; predicted
53. RAMP2 (Receptor activity-modifying protein 2): listed by NicheNet v1; predicted
54. RAMP3 (Receptor activity-modifying protein 3): listed by NicheNet v1; predicted
55. SCTR (Secretin receptor): listed by NicheNet v1; predicted
56. TAAR1 (Trace amine-associated receptor 1): listed by NicheNet v1; predicted
57. TSHR (Thyrotropin receptor): listed by NicheNet v1; predicted
58. VIPR1 (Vasoactive intestinal polypeptide receptor 1): listed by NicheNet v1; predicted
59. VIPR2 (Vasoactive intestinal polypeptide receptor 2): listed by NicheNet v1; predicted

Ligand: RLN1
Protein name: Prorelaxin H1